Regulon: MurR regulon
Species: Bacillus licheniformis DSM 13
Database: RegPrecise 3
Biological process: N-acetylmuramate utilization
Effector: N-acetylmuramate-6-phosphate
Regulator family: RpiR
Regulator locus tag: BLi00190
Regulog: MurR - Bacillales
Regulator type: Transcription factor
Regulation mode: repressor
Size: 6 genes in 1 operons
Method: comparative genomics reconstruction; positions are relative to the first gene's start codon

Regulated operons:
Operon murQ-murR-ybbF-amiE-nagZ-ybbC
  Site: TTGAAATTATATTTCAG at -74 (score 6.2)
  murQ (BLi00191): N-acetylmuramic acid 6-phosphate etherase (EC 4.2.-.-)
  murR (BLi00190): Transcriptional regulator of muropeptide rescue pathway operon, RpiR family
  ybbF (BLi00189): PTS system, MurNAc-specific IIBC component (EC 2.7.1.69)
  amiE (BLi00188): Amidase of hydrolyzes the N-acetylmuramyl- L-Ala bond of MurNAc peptides
  nagZ (BLi00187): Beta--N-acetylglucosaminidase
  ybbC (BLi00186): Hypothetical protein
